phosphoribosylformylglycinamidine synthase subunit PurQ / glutaminase
KEGG ortholog K23265
Symbol: purQ
EC: 6.3.5.3, 3.5.1.2

Reactions catalysed:
* L-Glutamine + H2O <=> L-Glutamate + Ammonia (R00256)
* D-Glutamine + H2O <=> D-Glutamate + Ammonia (R01579)
* ATP + 5'-Phosphoribosyl-N-formylglycinamide + L-Glutamine + H2O <=> ADP + Orthophosphate + 2-(Formamido)-N1-(5'-phosphoribosyl)acetamidine + L-Glutamate (R04463)

Pathways:
* Arginine biosynthesis (map00220)
* Purine metabolism (map00230)
* Alanine, aspartate and glutamate metabolism (map00250)
* D-Amino acid metabolism (map00470)
* Metabolic pathways (map01100)
* Biosynthesis of secondary metabolites (map01110)

Modules:
* De novo purine biosynthesis, PRPP + glutamine => IMP (M00048)

Functional classification:
* Enzymes > 3. Hydrolases > 3.5  Acting on carbon-nitrogen bonds, other than peptide bonds > 3.5.1  In linear amides > 3.5.1.2  glutaminase
* Enzymes > 6. Ligases > 6.3  Forming carbon-nitrogen bonds > 6.3.5  Carbon-nitrogen ligases with glutamine as amido-N-donor > 6.3.5.3  phosphoribosylformylglycinamidine synthase

Genes in model organisms:
* Bacillus subtilis subsp. subtilis 168: purQ
* Mycobacterium tuberculosis H37Rv: purQ
* Synechocystis sp. PCC 6803: purL

Cross-references:
* COG: COG0047
* GO: 0004642 0004359

References:
* Hoskins AA et al. The formylglycinamide ribonucleotide amidotransferase complex from Bacillus subtilis: metabolite-mediated complex formation. Biochemistry 43:10314-27 (2004) doi:10.1021/bi049127h
